RHEA:56440: 1-octadecanoyl-2-hexadecanoyl-sn-glycero-3-phosphocholine + H2O = 1-octadecanoyl-sn-glycero-3-phosphocholine + hexadecanoate + H(+)

Left side:
- 1-octadecanoyl-2-hexadecanoyl-sn-glycero-3-phosphocholine [1-stearoyl-2-palmitoyl-sn-glycero-3-phosphocholine]: CHEBI:75026; formula C42H84NO8P, charge 0; SMILES CCCCCCCCCCCCCCCCCC(=O)OC[C@H](COP(=O)([O-])OCC[N+](C)(C)C)OC(=O)CCCCCCCCCCCCCCC
- H2O [water]: CHEBI:15377; formula H2O, charge 0; SMILES O
Right side:
- 1-octadecanoyl-sn-glycero-3-phosphocholine [1-stearoyl-sn-glycero-3-phosphocholine]: CHEBI:73858; formula C26H54NO7P, charge 0; SMILES CCCCCCCCCCCCCCCCCC(=O)OC[C@@H](O)COP(=O)([O-])OCC[N+](C)(C)C
- hexadecanoate: CHEBI:7896; formula C16H31O2, charge -1; SMILES CCCCCCCCCCCCCCCC(=O)[O-]
- H(+) [hydron]: CHEBI:15378; formula H, charge 1; SMILES [H+]
Reaction SMILES (left to right): CCCCCCCCCCCCCCCCCC(=O)OC[C@H](COP(=O)([O-])OCC[N+](C)(C)C)OC(=O)CCCCCCCCCCCCCCC.[H]O[H]>>CCCCCCCCCCCCCCCCCC(=O)OC[C@@H](O)COP(=O)([O-])OCC[N+](C)(C)C.CCCCCCCCCCCCCCCC(=O)[O-].[H+]
Status: approved, chemically balanced.

Enzymes curated in Swiss-Prot (4 proteins, 4 organisms):
- Homo sapiens (Human): PLAAT3, Phospholipase A and acyltransferase 3 (P53816; physiological direction left-to-right; experimental; PMID:22923616)
- Mus musculus (Mouse): Plaat3, Phospholipase A and acyltransferase 3 (Q8R3U1; physiological direction left-to-right; by similarity)
- Pongo abelii (Sumatran orangutan) (Pongo pygmaeus abelii): PLAAT3, Phospholipase A and acyltransferase 3 (Q5R611; physiological direction left-to-right; by similarity)
- Rattus norvegicus (Rat): Plaat3, Phospholipase A and acyltransferase 3 (P53817; physiological direction left-to-right; by similarity)

Literature: PMID:22923616
